Organism: Aspergillus viridinutans IFM 47045
Core enzymes: NR-PKS

Genes, in cluster order
- vdtB (Aspvir_003609; GIJ99608.1): laccase VdtB
- vdtC (Aspvir_003610; GIJ99609.1): methyltransferase VdtC
- vdtD (Aspvir_003611; GIJ99610.1): hydrolase-like dirigent protein VdtD
- vdtE (Aspvir_003612; GIJ99611.1): FAD-dependent monooxygenase VdtE
- vdtF (Aspvir_003613; GIJ99612.1): short-chain dehydrogenase/reductase VdtF
- vdtG (Aspvir_003614; GIJ99613.1): major facilitator superfamily transporter VdtG
- vdtR (Aspvir_003615; GIJ99614.1): transcription factor VdtR
- vdtA (Aspvir_003616; GIJ99615.1): polyketide synthase VdtA

References: PMID 31304040, doi:10.1186/s40694-019-0072-y

The cluster makes viriditoxin (FunBGCs FBGC00236).